Subtilisin-like serine protease EN45_076310 (UniProt P9WEW4, HMDBP13383); also called Alkaline serine protease

Organism: Penicillium chrysogenum
EC: 3.4.21.-
Specific function: Serine protease that hydrolyzes casein, gelatin and human collagen type IV, but not elastin in vitro (By similarity). Hydrolyzes OCLN of the human lung epithelial cells at 202-Gln-|-Ser-203 and Gln-211-|-Ile-212 (By similarity).
Domains: Peptidase_S8 (PF00082), Inhibitor_I9 (PF05922)

Associated metabolites:
Elastin

Gene Ontology:
Cellular component: extracellular region
Molecular function: IgE binding; serine-type endopeptidase activity

References:
PMID 25059858